2-methylthio-N-6-(cis-hydroxy)isopentenyl adenosine-tRNA biosynthesis in Pseudomonas putida (strain ATCC 47054 / DSM 6125 / CFBP 8728 / NCIMB 11950 / KT2440)

Class: tRNA modification

Member: tRNA 2-(methylsulfanyl)-N(6)-isopentenyladenosine(37) hydroxylase, gene miaE (PP_2188), UniProt Q88KV1, EC 1.14.99.69
  2-methylsulfanyl-N(6)-dimethylallyladenosine(37) in tRNA + AH2 + O2 => N(6)-[(2E)-4-hydroxy-3-methylbut-2-en-1-yl]-2-(methylsulfanyl)adenosine(37) in tRNA + A + H2O [RHEA:65812] PMID:32785618
  Cofactors: Fe cation
  Function: Involved in specific tRNA modification. Catalyzes the oxygen-dependent hydroxylation of 2-methylthio-N-6-isopentenyl adenosine (ms2i6A) to produce 2-methylthio-N-6-(cis-hydroxy)isopentenyl adenosine (ms2io6A) at position 37 in tRNAs.
  Evidence for the pathway: experimental (PMID:32785618)
